SynGO synapse annotation of Wnt7a
GO-CAM causal activity model. Organism: Mus musculus.
Rationale: Fig.1: "Wnt7a-Dvl1 signalling regulates release probability at glutamatergic synapses in the hippocampus" Fig.3: "Acute exposure to Wnt7a increases release probability without affecting synapse number in mature hippocampal neurons" Fig.4: "Wnt signalling regulates synaptic vesicle number". Fig.5: "Wnt signalling regulates the RRP size" Fig.6: "Wnt signalling regulates SNARE complex formation and Dvl1 interacts with proteins of the release machinery" Fig.7: "Wnts modulate the interaction between Dvl1 and Syt-1". Experimental description: - "However, the in vivo requirement for Wnt signalling in neurotransmitter release has not been investigated. To address this issue, we examined Wnt-deficient mice lacking both Wnt7a and Dvl1 (Wnt7a; Dvl1 knock-out (KO)), as these mice exhibit a stronger phenotype than Wnt7a or Dvl1 single mutants25,28. "

Annotated activities:
1. activity of Wnt7a [cell-based assay, direct assay, electron microscopy, knockout, over expression analysis, patch-clamp recording, pharmacological assay: PMID 26400647]
   part of: regulation of synaptic vesicle exocytosis (occurs in Schaffer collateral - CA1 synapse) [PMID 26400647]

Gene products: Wnt7a